Lipid IV(A) biosynthesis in Pseudomonas putida (strain GB-1)

Class: Glycolipid biosynthesis

Sub-pathway: lipid IV(A) from (3R)-3-hydroxytetradecanoyl-[acyl-carrier-protein] and UDP-N-acetyl-alpha-D-glucosamine
Step 1 of 6: Acyl-[acyl-carrier-protein]--UDP-N-acetylglucosamine O-acyltransferase, gene lpxA (PputGB1_1158), UniProt B0KSB1, EC 2.3.1.129
  a (3R)-hydroxyacyl-[ACP] + UDP-N-acetyl-alpha-D-glucosamine = a UDP-3-O-[(3R)-3-hydroxyacyl]-N-acetyl-alpha-D-glucosamine + holo-[ACP] [RHEA:67812]
  Location: Cytoplasm
  Function: Involved in the biosynthesis of lipid A, a phosphorylated glycolipid that anchors the lipopolysaccharide to the outer membrane of the cell.
  Evidence for the pathway: by sequence model
Step 2 of 6: UDP-3-O-acyl-N-acetylglucosamine deacetylase, gene lpxC (PputGB1_4506), UniProt B0KFS0, EC 3.5.1.108
  a UDP-3-O-[(3R)-3-hydroxyacyl]-N-acetyl-alpha-D-glucosamine + H2O = a UDP-3-O-[(3R)-3-hydroxyacyl]-alpha-D-glucosamine + acetate [RHEA:67816]
  Cofactors: Zn(2+)
  Evidence for the pathway: by sequence model
Step 4 of 6: UDP-2,3-diacylglucosamine hydrolase, gene lpxH (PputGB1_2881), UniProt B0KUU3, EC 3.6.1.54
  UDP-2-N,3-O-bis[(3R)-3-hydroxytetradecanoyl]-alpha-D-glucosamine + H2O = 2-N,3-O-bis[(3R)-3-hydroxytetradecanoyl]-alpha-D-glucosaminyl 1-phosphate + UMP + 2 H(+) [RHEA:25213]
  Cofactors: Mn(2+)
  Location: Cell inner membrane; Peripheral membrane protein; Cytoplasmic side
  Evidence for the pathway: by sequence model
Step 6 of 6: Tetraacyldisaccharide 4'-kinase, gene lpxK (PputGB1_1476), UniProt B0KF41, EC 2.7.1.130
  a lipid A disaccharide + ATP = a lipid IVA + ADP + H(+) [RHEA:67840]
  Evidence for the pathway: by sequence model
